MNXR199997: reaction in the MetaNetX namespace

Reaction: formaldehyde (MNXM1364673) + 3-methyl-2-(2-phenylethyl)quinazolin-4-one (MNXM1559870) = (3S)-4-methyl-3-(2-phenylethyl)-1,3-dihydro-1,4-benzodiazepine-2,5-dione (MNXM1559869)
Mass and charge balanced.
Compounds:
- formaldehyde (MNXM1364673; chebi:16842), CH2O, charge 0, SMILES [H]C([H])=O
- 3-methyl-2-(2-phenylethyl)quinazolin-4-one (MNXM1559870; metacycM:CPD-25976), C17H16N2O, charge 0, SMILES CN1C(=O)C2=C(C=CC=C2)N=C1CCC1=CC=CC=C1
- (3S)-4-methyl-3-(2-phenylethyl)-1,3-dihydro-1,4-benzodiazepine-2,5-dione (MNXM1559869; metacycM:CPD-25975), C18H18N2O2, charge 0, SMILES CN1C(=O)C2=CC=CC=C2NC(=O)[C@@H]1CCC1=CC=CC=C1

The same reaction in each source database:
- MetaCyc RXN-23361: (3S)-4-methyl-3-(2-phenylethyl)-1,3-dihydro-1,4-benzodiazepine-2,5-dione => 3-methyl-2-(2-phenylethyl)quinazolin-4-one + formaldehyde
